# Umbilical artery endothelial cells
Organism: Homo sapiens
Source: UniProt tissue, tissue

Members (2):
1. PEAR1, TMEM100